Text mining of the figure suggests these Homo sapiens genes: MAEA, TKTL1, VCAN

Caption: Metabolites in red correspond to those with an increased concentration at pH 6.1 relative to neutrality according to the analysis shown in the volcano plot from and/or in the cluster from , Panel B. The transcripts and enzymes in red color correspond to induced markers from the differential transcriptome and proteome shown in and , respectively. PPP: pentose-phosphate pathway, EDP: Entner-Doudoroff pathway, EMP: Embden-Meyerhof-Parnas pathway, TCA: tricarboxylic-acid cycle, arcA (Smc03091): arginine deaminase, zwf (Smc03070): glucose-6-phosphate dehydrogenase, tal (Smc02495): transaldolase, Tkt2 (Smc03978): transketolase, DHAP: dihydroxyacetone phosphate, PHB: polyhydroxybutyrate, EPS: exopolysaccharide, Pgi: phosphoglucose isomerase, Pgm: phosphoglucomutase.
Paper: A consolidated analysis of the physiologic and molecular responses induced under acid stress in the legume-symbiont model-soil bacterium Sinorhizobium meliloti. W. O. Draghi, et al. Sci Rep. 2016;6:29278. PMC4941405, F5
Pathway figure: A consolidated analysis of the physiologic and molecular responses induced under acid stress in the legume-symbiont model-soil bacterium Sinorhizobium meliloti
